A drug

[Properties]
Formula: C24H30F2O6
Exact mass: 452.2010
Mol weight: 452.49

[Efficacy]
Anti-inflammatory, Glucocorticoid receptor agonist

[Targets]
NR3C1 (GR)

[Pathways of the targets]
Neuroactive ligand-receptor interaction (hsa04080)

[Class]
Anti-inflammatory
DG01955  Corticosteroid
DG02068  Glucocorticoid
Dermatological agent
DG03243  Atopic dermatitis agent

Name of this drug: Fluocinolone acetonide (JP19/USP/INN)
KEGG drug D01825
Also called: Fluocet (TN); Retisert (TN); Synalar (TN)

[Products]
FLAC OTIC OIL (Patrin Pharma), FLUOCINOLONE ACETONIDE (A-S Medication Solutions), FLUOCINOLONE ACETONIDE (A-S Medication Solutions), FLUOCINOLONE ACETONIDE (ANI Pharmaceuticals), FLUOCINOLONE ACETONIDE (ANI Pharmaceuticals), FLUOCINOLONE ACETONIDE (Bryant Ranch Prepack), FLUOCINOLONE ACETONIDE (Bryant Ranch Prepack), FLUOCINOLONE ACETONIDE (Bryant Ranch Prepack), FLUOCINOLONE ACETONIDE (Bryant Ranch Prepack), FLUOCINOLONE ACETONIDE (Bryant Ranch Prepack), FLUOCINOLONE ACETONIDE (Bryant Ranch Prepack), FLUOCINOLONE ACETONIDE (Bryant Ranch Prepack), FLUOCINOLONE ACETONIDE (Bryant Ranch Prepack), FLUOCINOLONE ACETONIDE (Bryant Ranch Prepack), FLUOCINOLONE ACETONIDE (Bryant Ranch Prepack), FLUOCINOLONE ACETONIDE (Cosette Pharmaceuticals), FLUOCINOLONE ACETONIDE (Cosette Pharmaceuticals), FLUOCINOLONE ACETONIDE (E. Fougera & Co. a division of Fougera Pharmaceuticals), FLUOCINOLONE ACETONIDE (Fougera Pharmaceuticals), FLUOCINOLONE ACETONIDE (Glenmark Pharmaceuticals), FLUOCINOLONE ACETONIDE (Glenmark Pharmaceuticals), FLUOCINOLONE ACETONIDE (Lupin Pharmaceuticals), FLUOCINOLONE ACETONIDE (Padagis Israel Pharmaceuticals), FLUOCINOLONE ACETONIDE (Padagis Israel Pharmaceuticals), FLUOCINOLONE ACETONIDE (Padagis Israel Pharmaceuticals), FLUOCINOLONE ACETONIDE (Quagen Pharmaceuticals LLC), FLUOCINOLONE ACETONIDE (Quagen Pharmaceuticals LLC), FLUOCINOLONE ACETONIDE (Quagen Pharmaceuticals LLC), FLUOCINOLONE ACETONIDE (RISING PHARMA HOLDINGS), FLUOCINOLONE ACETONIDE (Rising Pharma Holdings), FLUOCINOLONE ACETONIDE (Rising Pharma Holdings), FLUOCINOLONE ACETONIDE (Sun Pharmaceutical Industries), FLUOCINOLONE ACETONIDE (Sun Pharmaceutical Industries), FLUOCINOLONE ACETONIDE (Sun Pharmaceutical Industries), FLUOCINOLONE ACETONIDE TOPICAL (Actavis Pharma), FLUOCINOLONE ACETONIDE TOPICAL SOLUTION USP, 0.01% (Bryant Ranch Prepack), FLUOCINOLONE ACETONIDE TOPICAL SOLUTION USP, 0.01% (Bryant Ranch Prepack), FLUOCINOLONE ACETONIDE TOPICAL SOLUTION USP, 0.01% (Encube Ethicals)

[Classification]
Anatomical Therapeutic Chemical (ATC) classification > C CARDIOVASCULAR SYSTEM > C05 VASOPROTECTIVES > C05A AGENTS FOR TREATMENT OF HEMORRHOIDS AND ANAL FISSURES FOR TOPICAL USE > C05AA Corticosteroids > C05AA10 Fluocinolone acetonide
Anatomical Therapeutic Chemical (ATC) classification > D DERMATOLOGICALS > D07 CORTICOSTEROIDS, DERMATOLOGICAL PREPARATIONS > D07A CORTICOSTEROIDS, PLAIN > D07AC Corticosteroids, potent (group III) > D07AC04 Fluocinolone acetonide
Anatomical Therapeutic Chemical (ATC) classification > S SENSORY ORGANS > S01 OPHTHALMOLOGICALS > S01B ANTIINFLAMMATORY AGENTS > S01BA Corticosteroids, plain > S01BA15 Fluocinolone acetonide
Anatomical Therapeutic Chemical (ATC) classification > S SENSORY ORGANS > S02 OTOLOGICALS > S02B CORTICOSTEROIDS > S02BA Corticosteroids > S02BA08 Fluocinolone acetonide
USP drug classification > Dermatological Agents > Dermatitis and Pruitus Agents > Glucocorticoids, Medium Potency > Fluocinolone Acetonide
USP drug classification > Dermatological Agents > Dermatitis and Pruitus Agents > Glucocorticoids, High Potency > Fluocinolone Acetonide
USP drug classification > Otic Agents > Otic Glucocorticoids > Fluocinolone Acetonide
Therapeutic category of drugs in Japan > 2  Agents affecting individual organs > 26  Epidermides > 264  Analgesics, anti-itchings, astringents, anti-inflammatory agents > 2646  Adrenocorticotropic hormones
Classification of Japanese OTC drugs > Agents for integumentary system > 56 Purulent skin remedies
Risk category of Japanese OTC drugs > Designated second-class OTC drugs > Inorganic and organic chemicals > Fluocinolone acetonide
Risk category of Japanese OTC drugs > Second-class OTC drugs > Inorganic and organic chemicals > Fluocinolone acetonide
Drug groups > Anti-inflammatory > DG01955  Corticosteroid > DG02068  Glucocorticoid
Drug groups > Dermatological agent > DG03243  Atopic dermatitis agent
Target-based classification of drugs > Nuclear receptors > Estrogen like receptors > 3-Ketosteroid receptor > NR3C1 (GR)
Drugs listed in the Japanese Pharmacopoeia > Chemicals
Topical steroids potency [br08317.html] > Classification in the USA
Topical steroids potency [br08317.html] > Classification in Japan

[Comment]
Therapeutic category: 2646
ATC code: C05AA10 D07AC04 S01BA15 S02BA08
Product: D01825<JP/US>
Product (mixture): D04795<JP/US> D12499<US>

[Cross-references]
CAS: 67-73-2
PubChem: 7848887
ChEBI: 31623
LigandBox: D01825
J-GLOBAL: J1.414A
